Type: protein
Organism: Homo sapiens

Targets:
[this protein] up-regulates the activity of GNA12 by binding. PMID 31160049
[this protein] up-regulates GNA12 by binding. PMID 22863277
[this protein] up-regulates the activity of GNA13 by binding. PMID 31160049
[this protein] up-regulates GNA13 by binding. PMID 22863277
[this protein] up-regulates the activity of GNA14 by binding. PMID 31160049
[this protein] up-regulates the activity of GNAI1 by binding. PMID 31160049
[this protein] up-regulates GNAI1 by binding. PMID 10488065
[this protein] up-regulates the activity of GNAI3 by binding. PMID 31160049
[this protein] up-regulates the activity of GNAO1 by binding. PMID 31160049
[this protein] up-regulates the activity of GNAQ by binding. PMID 31160049
[this protein] up-regulates GNAQ by binding. PMID 10488065
[this protein] up-regulates the activity of GNAZ by binding. PMID 31160049

Regulator: S1PR2
Identifier: O95136
Protein name: Sphingosine 1-phosphate receptor 2